Enzyme: acyl-lipid omega-3 desaturase (cytochrome b5)
EC 1.14.19.25
Class: Oxidoreductases > Acting on paired donors, with incorporation or reduction of molecular oxygen > With oxidation of a pair of donors resulting in the reduction of O2 to two molecules of water
Systematic name: (9Z,12Z)-octadeca-9,12-dienoyl-[glycerolipid],ferrocytochrome b5:oxygen oxidoreductase (15,16 cis-dehydrogenating)
Also called: FAD3

## Reaction
a linoleoyl-[glycerolipid] + 2 ferrocytochrome b5 + O2 + 2 H+ = an alpha-linolenoyl-[glycerolipid] + 2 ferricytochrome b5 + 2 H2O

## Reactions in KEGG
Linoleoyl-[glycerolipid] + 2 Ferrocytochrome b5 + Oxygen + 2 H+ <=> alpha-Linolenoyl-[glycerolipid] + 2 Ferricytochrome b5 + 2 H2O (R12416)

## Substrates
linoleoyl-[glycerolipid]; ferrocytochrome b5; O2; H+

## Products
alpha-linolenoyl-[glycerolipid]; ferricytochrome b5; H2O

## Comment
This microsomal enzyme introduces a cis double bond three carbons away from the methyl end of a fatty acid incorporated into a glycerolipid. The distance from the carboxylic acid end of the molecule does not have an effect. The plant enzyme acts on carbon 15 of linoleoyl groups incorporated into both the sn-1 and sn-2 positions of the glycerol backbone of phosphatidylcholine and other phospholipids, converting them into alpha-linolenoyl groups. The enzyme from the fungus Mortierella alpina acts on gamma-linolenoyl and arachidonoyl groups, converting them into stearidonoyl and icosapentaenoyl groups, respectively [3]. cf. EC 1.14.19.35, sn-2 acyl-lipid omega-3 desaturase (ferredoxin).

## Orthologs
acyl-lipid omega-3 desaturase (FAD3, FAD7, K10257): Arabidopsis FAD3, FAD7, FAD8

## History
EC 1.14.19.25 created 2015

## References
Browse J et al. Mutants of Arabidopsis deficient in the synthesis of alpha-linolenate. Biochemical and genetic characterization of the endoplasmic reticulum linoleoyl desaturase. J Biol Chem 268:16345-51 (1993) PMID:8102138
Arondel V et al. Map-based cloning of a gene controlling omega-3 fatty acid desaturation in Arabidopsis. Science 258:1353-5 (1992) PMID:1455229
Sakuradani E et al. A novel fungal omega3-desaturase with wide substrate specificity from arachidonic acid-producing Mortierella alpina 1S-4. Appl Microbiol Biotechnol 66:648-54 (2005) PMID:15538555
